Tricarboxylic acid cycle
Organism: Homo sapiens
Source: UniProt keyword, keyword

Members (25):
ACO1, ACO2, CS, DLAT, DLST, FH, IDH1, IDH2, IDH3A, IDH3B, IDH3G, KGD4, MDH1, MDH1B, MDH2, PDHA1, PDHA2, PDHB, SDHA, SDHB, SDHC, SDHD, SUCLA2, SUCLG1, SUCLG2